Olfr1109 (MGI:MGI:3030943)
GO-CAM causal activity model. Organism: Mus musculus.

Annotated activities:
- Or5aq6 acts causally upstream of or within G protein-coupled receptor signaling pathway [sequence alignment: PMID 14611657]
- Or5aq6 acts causally upstream of or within sensory perception of smell [sequence alignment: PMID 14611657]
- Or5aq6 has olfactory receptor activity [sequence alignment: PMID 14611657]
Other statements:
- Or5aq6 (located in membrane) [sequence alignment: PMID 14611657]